CPD-17484 (cpd36374) in ModelSEED biochemistry

formula C28H52O8PR2, charge -1; SMILES *OP(=O)([O-])OC[C@@H](COC(=O)CCCCCCCCCCCCCCCCCCCCCCC)OC(*)=O

Synonyms: 1-24:0-2-acyl-[phosphoglycerolipid]; 1-tetracosanoyl-2-acyl-[phosphoglyceride]; a 1-tetracosanoyl-2-acyl-phosphoglycerolipid

MetaCyc CPD-17484; ChEBI 142021

Consumed in:
- O2 + 2 H+ + 2 FERROCYTOCHROME-B5 + CPD-17484 <=> 2 H2O + 2 FERRICYTOCHROME-B5 + CPD-17483 (rxn41660, EC 1.14.19.bc)
- O2 + 2 H+ + CPD-17484 + 2 Fe(II)-[cytochrome b5] <=> 2 H2O + CPD-17483 + 2 Fe(III)-[cytochrome b5] (rxn54323)